Increase, ammonium (NH4+)
Key event 1384, AOP-Wiki

Level of organisation: Molecular
Upstream events: Helicobacter pylori infection
Downstream events: Decrease, surfactant

Part of:
- Gastric ulcer formation (AOP 217, as key event)
- Helicobacter pylori to gastric ulcer (AOP 229, as key event)